Category: Type 2 receptor serine/threonine kinases
Organism: Homo sapiens
Source: HGNC, mainclass

Members (5):
- ACVR2A, ACVR2B, AMHR2, BMPR2, TGFBR2